# anthocyanidin 3-O-coumaroylrutinoside 5-O-glucosyltransferase
EC 2.4.1.296
Class: Transferases > Glycosyltransferases > Hexosyltransferases
Systematic name: UDP-alpha-D-glucose:anthocyanidin-3-O-[3-O-(4-coumaroyl)-alpha-L-rhamnosyl-(1->6)-beta-D-glucoside] 5-O-beta-D-glucosyltransferase

Reaction
* UDP-alpha-D-glucose + an anthocyanidin 3-O-[2-O-(4-coumaroyl)-alpha-L-rhamnosyl-(1->6)-beta-D-glucoside] = UDP + an anthocyanidin 3-O-[2-O-(4-coumaroyl)-alpha-L-rhamnosyl-(1->6)-beta-D-glucoside] 5-O-beta-D-glucoside

Reactions in KEGG
* UDP-glucose + Anthocyanidin 3-O-[2-O-(4-coumaroyl)-alpha-L-rhamnosyl-(1->6)-beta-D-glucoside] <=> UDP + Anthocyanidin 3-O-[2-O-(4-coumaroyl)-alpha-L-rhamnosyl-(1->6)-beta-D-glucoside] 5-O-beta-D-glucoside (R10264)

Substrates
* UDP-alpha-D-glucose; anthocyanidin 3-O-[2-O-(4-coumaroyl)-alpha-L-rhamnosyl-(1->6)-beta-D-glucoside]

Products
* UDP; anthocyanidin 3-O-[2-O-(4-coumaroyl)-alpha-L-rhamnosyl-(1->6)-beta-D-glucoside] 5-O-beta-D-glucoside

Comment
* Isolated from the plant Petunia hybrida. It does not act on an anthocyanidin 3-O-rutinoside

History
* EC 2.4.1.296 created 2013

References
* Jonsson LM et al. Properties and genetic control of anthocyanin 5-O-glucosyltransferase in flowers  of Petunia hybrida. Planta 160:341-7 (1984) PMID:24258583
